A KEGG ortholog group

Functional classification:
  KEGG Orthology (KO) > Brite Hierarchies > Protein families: genetic information processing > Messenger RNA biogenesis
  Messenger RNA biogenesis > Eukaryotic type > mRNA processing factors > Other processing factors

This ortholog is DNA/RNA-binding protein KIN17.
KEGG ortholog K13102
Symbol: KIN

Genes in model organisms:
  Homo sapiens (human): KIN
  Mus musculus (house mouse): Kin
  Drosophila melanogaster (fruit fly): kin17
  Caenorhabditis elegans (nematode): dxbp-1
  Saccharomyces cerevisiae (budding yeast): RTS2
  Arabidopsis thaliana (thale cress): AT1G55460
  Rattus norvegicus (rat): Kin
  Danio rerio (zebrafish): kin
  Schizosaccharomyces pombe (fission yeast): kin17
  Oryza sativa japonica (Japanese rice): 112936102

References:
  Miccoli L et al. Selective interactions of human kin17 and RPA proteins with chromatin and the nuclear matrix in a DNA damage- and cell cycle-regulated manner. Nucleic Acids Res 31:4162-75 (2003) PMID:12853634
  le Maire A et al. A tandem of SH3-like domains participates in RNA binding in KIN17, a human protein activated in response to genotoxics. J Mol Biol 364:764-76 (2006) PMID:17045609
